SOCS6 (suppressor of cytokine signaling 6)
Signalling relations curated in SPIKE. Organism: Homo sapiens.

Member of: SOCS (family)
Interacts with: KIT [PMID 14707129]